Regulon: L10_leader regulon
Species: Roseiflexus sp. RS-1
Database: RegPrecise 3
Biological process: Ribosome biogenesis
Regulator family: RF00557
Regulog: L10_leader - Chloroflexia
Regulator type: RNA regulatory element
Size: 2 genes in 1 operons
Method: comparative genomics reconstruction; positions are relative to the first gene's start codon

Regulated operons:
- rplJ-rplL. Element: GATATATATGCTAAG... at -159 (score 55.2). Genes: rplJ (RoseRS_3328): LSU ribosomal protein L10p (P0); rplL (RoseRS_3329): LSU ribosomal protein L7/L12 (P1/P2).
